Cefoperazone
KEGG drug group DG00581

## Class
Antibacterial
DG01710  beta-Lactam antibiotic
DG01714  Cephalosporin skeleton group
DG01488  Cephem
DG01776  Third-generation cephalosporin

## Members
D07645  Cefoperazone (INN)
D00918  Cefoperazone sodium (JP18/USP)

## Comment
ATC code: J01DD12
